# hsa-miR-4679

Organism: Homo sapiens
Source: miRTarBase
Content: experimentally tested microRNA to target interactions; genes are those of the organism named

Weak evidence from HITS-CLIP, PMID 19536157 (7):
S100A9, KCNMB1, LRIG2, FSTL1, PPP1R26, GLG1, ATP13A4

Weak evidence from HITS-CLIP, PMID 23313552 (1):
KLHL7

Weak evidence from HITS-CLIP, PMID 23824327 (15):
- NCS1 (neuronal calcium sensor 1)
- TRIM71 (tripartite motif containing 71)
- PTPRF (protein tyrosine phosphatase receptor type F)
- TTLL7 (tubulin tyrosine ligase like 7)
- EFTUD2 (elongation factor Tu GTP binding domain containing 2)
- DCP2 (decapping mRNA 2)
- ZNF557 (zinc finger protein 557)
- EIF4EBP1 (eukaryotic translation initiation factor 4E binding protein 1)
- ZNF207 (zinc finger protein 207)
- YME1L1 (YME1 like 1 ATPase)
- CTBP2 (C-terminal binding protein 2)
- CXXC5 (CXXC finger protein 5)
- RASGRP1 (RAS guanyl releasing protein 1)
- FSD2 (fibronectin type III and SPRY domain containing 2)
- DNAAF10 (dynein axonemal assembly factor 10)

Weak evidence from HITS-CLIP, PMID 27418678 (2):
KBTBD7, PPM1N

Weak evidence from PAR-CLIP, PMID 20371350 (6):
- BIRC5 (baculoviral IAP repeat containing 5)
- DUSP3 (dual specificity phosphatase 3)
- MRPL17 (mitochondrial ribosomal protein L17)
- NUFIP2 (nuclear FMR1 interacting protein 2)
- RPS21 (ribosomal protein S21)
- SPINT2 (serine peptidase inhibitor, Kunitz type 2)

Weak evidence from PAR-CLIP, PMID 21572407 (8):
- C18orf32 (chromosome 18 open reading frame 32)
- WIPI2 (WD repeat domain, phosphoinositide interacting 2)
- SMARCA5 (SNF2 related chromatin remodeling ATPase 5)
- HSP90AA1 (heat shock protein 90 alpha family class A member 1)
- FOSL2 (FOS like 2, AP-1 transcription factor subunit)
- CBX3 (chromobox 3)
- SELENOH (selenoprotein H)
- SEPHS1 (selenophosphate synthetase 1)

Weak evidence from PAR-CLIP, PMID 22012620 (4):
DBN1, SLC7A7, SMG1, SMOC1

Weak evidence from PAR-CLIP, PMID 22100165 (6):
- BCL2L14 (BCL2 like 14)
- KLF12 (KLF transcription factor 12)
- PCP4L1 (Purkinje cell protein 4 like 1)
- RPL7L1 (ribosomal protein L7 like 1)
- SDC3 (syndecan 3)
- THRB (thyroid hormone receptor beta)

Weak evidence from PAR-CLIP, PMID 23446348 (5):
- MAML3 (mastermind like transcriptional coactivator 3)
- ADAP1 (ArfGAP with dual PH domains 1)
- PPP1R15B (protein phosphatase 1 regulatory subunit 15B)
- KCTD11 (potassium channel tetramerization domain containing 11)
- PIK3CG (phosphatidylinositol-4,5-bisphosphate 3-kinase catalytic subunit gamma)

Weak evidence from PAR-CLIP, PMID 23592263 (8):
- TFAM (transcription factor A, mitochondrial)
- TBXA2R (thromboxane A2 receptor)
- PHAX (phosphorylated adaptor for RNA export)
- APC2 (APC regulator of Wnt signaling pathway 2)
- LOXL2 (lysyl oxidase like 2)
- IMPDH1P11 (inosine monophosphate dehydrogenase 1 pseudogene 11)
- MDM4 (MDM4 regulator of p53)
- CYP1A1 (cytochrome P450 family 1 subfamily A member 1)

Weak evidence from PAR-CLIP, PMID 24398324 (2):
CHRDL1, SUMO1

Weak evidence from PAR-CLIP, PMID 26701625 (3):
- TPD52L2 (TPD52 like 2)
- TOMM40L (translocase of outer mitochondrial membrane 40 like)
- ZMIZ2 (zinc finger MIZ-type containing 2)

Weak evidence from PAR-CLIP, PMID 27292025 (2):
- ERGIC1 (endoplasmic reticulum-golgi intermediate compartment 1)
- SURF4 (surfeit 4)
